1-20:0-2-18:1-phosphatidylserine (cpd25233) in ModelSEED biochemistry

formula C44H83NO10P, charge -1, mass 817.0; SMILES CCCCCCCC/C=C\CCCCCCCC(=O)O[C@H](COC(=O)CCCCCCCCCCCCCCCCCCC)COP(=O)([O-])OC[C@H]([NH3+])C(=O)[O-]; InChIKey OBVIJGGEHHPAMK-KQAFZYEMSA-M

Synonyms: 1-eicosanoyl-2-(9Z-octadecenoyl)-sn-glycero-3-phosphoserine; 1-icosanoyl-2-(9Z-octadecenoyl)-sn-glycero-3-phosphoserine; 20:0-18:1-PS; phosphatidyl-L-serine (1-20:0-2-18:1)

MetaCyc CPD-8396

Formed in:
- H2O [inside] + ATP [inside] + 1-20:0-2-18:1-phosphatidylserine [inside] => ADP [inside] + Phosphate [inside] + H+ [inside] + 1-20:0-2-18:1-phosphatidylserine [outside] (rxn18324, EC 3.6.3.1)